UMP biosynthesis via de novo pathway in Ligilactobacillus salivarius (strain UCC118) (Lactobacillus salivarius)

Class: Pyrimidine metabolism

Sub-pathway: (S)-dihydroorotate from bicarbonate
Step 1 of 3: Carbamoyl phosphate synthase large chain, gene carB (LSL_0193), UniProt Q1WVA9, EC 6.3.4.16, 6.3.5.5
  hydrogencarbonate + L-glutamine + 2 ATP + H2O = carbamoyl phosphate + L-glutamate + 2 ADP + phosphate + 2 H(+) [RHEA:18633]
  hydrogencarbonate + NH4(+) + 2 ATP = carbamoyl phosphate + 2 ADP + phosphate + 2 H(+) [RHEA:18029]
  Cofactors: Mg(2+), Mn(2+)
  Evidence for the pathway: by sequence model
Step 2 of 3: Aspartate carbamoyltransferase catalytic subunit, gene pyrB (LSL_0190), UniProt Q1WVB2, EC 2.1.3.2
  carbamoyl phosphate + L-aspartate = N-carbamoyl-L-aspartate + phosphate + H(+) [RHEA:20013]
  Function: Catalyzes the condensation of carbamoyl phosphate and aspartate to form carbamoyl aspartate and inorganic phosphate, the committed step in the de novo pyrimidine nucleotide biosynthesis pathway.
  Evidence for the pathway: by sequence model
Step 3 of 3: Dihydroorotase, gene pyrC (LSL_0191), UniProt Q1WVB1, EC 3.5.2.3
  (S)-dihydroorotate + H2O = N-carbamoyl-L-aspartate + H(+) [RHEA:24296]
  Cofactors: Zn(2+)
  Evidence for the pathway: by sequence model

Sub-pathway: UMP from orotate
Step 2 of 2: Orotidine 5'-phosphate decarboxylase, gene pyrF (LSL_0830), UniProt Q1WTX2, EC 4.1.1.23
  orotidine 5'-phosphate + H(+) = UMP + CO2 [RHEA:11596]
  Function: Catalyzes the decarboxylation of orotidine 5'-monophosphate (OMP) to uridine 5'-monophosphate (UMP).
  Evidence for the pathway: by sequence model
